Text mining of the figure suggests these Homo sapiens genes: TRAF3, TIGAR, WASF2, HSDL2, RAB34, MTA3, NOP53, WDR26, MAGI2, NLK, TEAD1, TELO2, PDIA4, CASP7, CASP3, IQUB, MT-TA, FAT4, NONO, IRAK4, TRAF6

Caption: Suggested reconstruction of the response of Plakortis angulospiculatus (top panel) and Haliclona vansoesti (bottom panel) after exposure to coral (A and C) and macroalgae (B and D) dissolved organic matter. Schematic representation based on the set of annotated differentially expressed transcripts between the coral- and macroalgal-DOM treatments, which are circled by a full line. Transcripts circled by a dashed line are part of the non-differentially expressed set, but included here because their presence could regulate specific cellular functions when associated with some of the differentially expressed transcripts. Transcripts upregulated in the metazoan set are depicted in the background tissue, while transcripts upregulated in the prokaryotic sets are depicted inside the bacterium shape. Activation is indicated by full arrows, while inhibition by dashed lines. Signaling pathways are written in red color. Abbreviations: NF-kB, nuclear factor kappa-B; MAPK, mitogen-activated protein kinase; AKT, serine/threonine-protein kinase; Arp2/3, actin related protein 2/3 complex; PPP, pentose phosphate pathway; FA, fatty acids; AA, amino acids; TCA, tricarboxylic acid cycle. Created with BioRender.com
Paper: Meta-transcriptomic comparison of two sponge holobionts feeding on coral- and macroalgal-dissolved organic matter. Sara Campana, et al. BMC Genomics. 2022;23:674. PMC9520939, F4
Pathway figure: Meta-transcriptomic comparison of two sponge holobionts feeding on coral- and macroalgal-dissolved organic matter
